Caption: Proposed Mechanistic Pathway
Paper: Deoxygenative Olefin Insertion of Cyclic Alcohols Promoted by Sulfoxide Cation Radicals. Jason C. Genova, et al. J Am Chem Soc. 2026 May 13;148(18). PMC13180421, F1
Pathway figure: Deoxygenative Olefin Insertion of Cyclic Alcohols Promoted by Sulfoxide Cation Radicals
